KCNMB4 (Homo sapiens): relations recorded in HumanCyc
Pathway Commons derived these pairs by rule from the database's reactions. Any PMIDs belong to those reactions, and may not test the pair.

KCNMB4 catalyses a step that follows the step catalysed by SLC24A1.
KCNMB4 catalyses a step that precedes the step catalysed by SLC24A1.
KCNMB4 controls transport of the chemical potassium(1+) [PMID 9023774, 9230439, 9452476, 9831708, 10025409, 10219239 and 51 more].